# (Glc)1 (Neu5Ac)2 (Cer)1
KEGG glycan G10317

Properties
  Mass: 744.7 (Cer)
  Composition: (Glc)1 (Neu5Ac)2 (Cer)1

Cross-references
  CCSD
  GlyTouCan: G97551IW
  JCGGDB: JCGG-STR030589
